Protoheme biosynthesis in Bacillus cytotoxicus (strain DSM 22905 / CIP 110041 / 391-98 / NVH 391-98)

Class: Porphyrin-containing compound metabolism

Member: Coproheme decarboxylase, gene chdC (Bcer98_3909), UniProt A7GVD5, EC 1.3.98.5
  Fe-coproporphyrin III + 2 H2O2 + 2 H(+) => heme b + 2 CO2 + 4 H2O [RHEA:56516]
  Fe-coproporphyrin III + H2O2 + H(+) => harderoheme III + CO2 + 2 H2O [RHEA:57940]
  harderoheme III + H2O2 + H(+) => heme b + CO2 + 2 H2O [RHEA:57944]
  Cofactors: Fe-coproporphyrin III
  Function: Involved in coproporphyrin-dependent heme b biosynthesis. Catalyzes the decarboxylation of Fe-coproporphyrin III (coproheme) to heme b (protoheme IX), the last step of the pathway. The reaction occurs in a stepwise manner with a three-propionate intermediate.
  Evidence for the pathway: by sequence model
